Text mining of the figure suggests these Homo sapiens genes: SOCS2, NPR1, FOLH1

Caption: Impact of the ssi2 Mutant on Defense Signaling in Arabidopsis.SA and JA are important signaling molecules in plant defense. JA signaling is required for the pathogen-activated expression of PDF1.2 and resistance to the necrotrophic pathogen B. cinerea. SA signaling is required for the pathogen-activated expression of the PR genes and resistance to Psm. The EDS5 and SID2 genes are required for SA synthesis; the loss-of-function eds5 and sid2 mutations block SA synthesis. SA signaling is activated via both NPR1-dependent and -independent mechanisms. In addition to SA, an unknown pathogen-activated factor is required for signaling through the NPR1-independent pathway. The loss of the SSI2-encoded stearoyl-ACP desaturase activity in the ssi2 mutant has pleiotropic effects on plant defense responses. The ssi2 mutant allele promotes (+) the spontaneous development of lesions containing dead cells, the accumulation of increased SA levels, and the constitutive expression of NPR1-dependent and -independent defense mechanisms, which confer high-level expression of PR genes and enhanced resistance to Psm. By contrast, the ssi2 mutant interferes with (−) the ability of JA/MeJA to activate PDF1.2 expression and exhibits enhanced susceptibility to B. cinerea. 18:1 application restores the JA-inducible expression of PDF1.2 in the ssi2 mutant plant (), suggesting a role for an 18:1-derived factor, which is limiting in the ssi2 mutant plant, in promoting JA signaling.
Paper: Arabidopsis sfd Mutants Affect Plastidic Lipid Composition and Suppress Dwarfing, Cell Death, and the Enhanced Disease Resistance Phenotypes Resulting from the Deficiency of a Fatty Acid Desaturase. Ashis Nandi, et al. Plant Cell. 2003 Oct;15(10):2383-2398. PMC197303, F1
Pathway figure: Impact of the ssi2 Mutant on Defense Signaling in Arabidopsis.SA and JA are important signaling molecules in plant defense
